# ENAM
Organism: Homo sapiens
Protein name: Enamelin

Receptors in cell-cell communication lists:
CD63 (CD63 antigen): listed by ConnectomeDB2025, LIANA consensus, NicheNet v2, connectomeDB2020; secreted ligand; inferred from the human pair; PMID 17708745